cyclo(Trp-Asp-Pro-Val-Leu)
Rattus norvegicus, Comparative Toxicogenomics Database, MeSH C072247

Cyclo(Trp-Asp-Pro-Val-Leu) results in increased expression of protein:
- Epor (PMID 24557580)

Interactions in context:
- cyclo(Trp-Asp-Pro-Val-Leu) inhibits the reaction [AGT protein results in increased expression of MYL2 protein] (PMID 15007106)
- cyclo(Trp-Asp-Pro-Val-Leu) inhibits the reaction [AGT protein results in increased expression of NPPA protein] (PMID 15007106)
- cyclo(Trp-Asp-Pro-Val-Leu) inhibits the reaction [Doxorubicin results in increased expression of AVP protein] (PMID 18516097)
- [cyclo(Trp-Asp-Pro-Val-Leu) binds to and results in decreased activity of EDNRA protein] which results in decreased expression of BCL2 protein (PMID 14736733)
- [cyclo(Trp-Asp-Pro-Val-Leu) binds to and results in decreased activity of EDNRA protein] affects the reaction [Doxorubicin results in increased activity of CASP3 protein] (PMID 14736733)
- cyclo(Trp-Asp-Pro-Val-Leu) inhibits the reaction [Cisplatin results in increased expression of CASP3] (PMID 24632086)
- 3,5-dibromosalicylic acid inhibits the reaction [cyclo(Trp-Asp-Pro-Val-Leu) inhibits the reaction [EDN1 protein binds to EDNRA protein]] (PMID 11093786)
- cyclo(Trp-Asp-Pro-Val-Leu) affects the reaction [Ethanol affects the activity of EDN1 protein] (PMID 16651399)
- [cyclo(Trp-Asp-Pro-Val-Leu) co-treated with BQ 788] inhibits the reaction [5,7-dihydroxy-6-methoxy-2-phenylchromen-4-one promotes the reaction [Lipopolysaccharides results in increased expression of EDN1 protein]] (PMID 26694894)
- cyclo(Trp-Asp-Pro-Val-Leu) inhibits the reaction [EDN1 protein binds to EDNRA protein] (PMID 11093786)
- cyclo(Trp-Asp-Pro-Val-Leu) inhibits the reaction [EDN1 protein results in increased activity of TH protein] (PMID 11911850)
- cyclo(Trp-Asp-Pro-Val-Leu) inhibits the reaction [EDN1 protein results in increased chemical synthesis of Inositol 1,4,5-Trisphosphate] (PMID 11911850)
- cyclo(Trp-Asp-Pro-Val-Leu) inhibits the reaction [EDN1 protein results in increased expression of GJA1 protein] (PMID 15685554)
- cyclo(Trp-Asp-Pro-Val-Leu) inhibits the reaction [EDN1 protein results in increased expression of TH mRNA] (PMID 11911850)
- cyclo(Trp-Asp-Pro-Val-Leu) inhibits the reaction [EDN1 protein results in increased metabolism of Phosphatidylinositols] (PMID 9439784)
- cyclo(Trp-Asp-Pro-Val-Leu) inhibits the reaction [EDN2 protein results in increased metabolism of Phosphatidylinositols] (PMID 9439784)
- cyclo(Trp-Asp-Pro-Val-Leu) inhibits the reaction [EDN3 protein results in increased metabolism of Phosphatidylinositols] (PMID 9439784)
- cyclo(Trp-Asp-Pro-Val-Leu) binds to and results in decreased activity of EDNRA protein (PMID 16151434, 18516097)
- [cyclo(Trp-Asp-Pro-Val-Leu) binds to and results in decreased activity of EDNRA protein] inhibits the reaction [Aldosterone results in increased expression of IL18 mRNA] (PMID 18660453)
- [cyclo(Trp-Asp-Pro-Val-Leu) binds to and results in decreased activity of EDNRA protein] which results in decreased susceptibility to Norepinephrine (PMID 15834289)
- [cyclo(Trp-Asp-Pro-Val-Leu) binds to and results in decreased activity of EDNRA protein] which results in decreased susceptibility to Phenylephrine (PMID 15007106)
- cyclo(Trp-Asp-Pro-Val-Leu) promotes the reaction [Oxygen deficiency results in increased expression of EPO mRNA] (PMID 24557580)
- cyclo(Trp-Asp-Pro-Val-Leu) inhibits the reaction [lead acetate results in decreased expression of GUCY1B1 protein] (PMID 16395254)
- cyclo(Trp-Asp-Pro-Val-Leu) inhibits the reaction [Tretinoin results in decreased expression of HAND2 mRNA] (PMID 16619265)
- cyclo(Trp-Asp-Pro-Val-Leu) inhibits the reaction [Tretinoin results in decreased expression of HAND2 protein] (PMID 16619265)
- cyclo(Trp-Asp-Pro-Val-Leu) inhibits the reaction [Phenylephrine results in increased expression of MYL2 mRNA] (PMID 15007106)
- cyclo(Trp-Asp-Pro-Val-Leu) inhibits the reaction [Oxygen deficiency results in increased expression of NOX1 protein] (PMID 34478853)
- cyclo(Trp-Asp-Pro-Val-Leu) inhibits the reaction [Phenylephrine results in increased expression of NPPA mRNA] (PMID 15007106)
- cyclo(Trp-Asp-Pro-Val-Leu) inhibits the reaction [lead acetate results in increased expression of PTGS2 protein] (PMID 16395254)
- [cyclo(Trp-Asp-Pro-Val-Leu) co-treated with BQ 788] inhibits the reaction [[5,7-dihydroxy-6-methoxy-2-phenylchromen-4-one co-treated with Lipopolysaccharides] results in increased phosphorylation of ROCK2 protein] (PMID 26694894)
- cyclo(Trp-Asp-Pro-Val-Leu) inhibits the reaction [Cisplatin results in increased expression of TNF] (PMID 24632086)

Effects on cell and tissue processes:
- cyclo(Trp-Asp-Pro-Val-Leu) inhibits the reaction [EDN1 protein results in increased artery smooth muscle contraction], in Aorta (PMID 11093786)
- cyclo(Trp-Asp-Pro-Val-Leu) promotes the reaction [3,5-dibromosalicylic acid inhibits the reaction [EDN1 protein results in increased artery smooth muscle contraction]], in Aorta (PMID 11093786)
- cyclo(Trp-Asp-Pro-Val-Leu) inhibits the reaction [Cisplatin results in decreased nitric oxide biosynthetic process], in Kidney (PMID 24632086)
- [cyclo(Trp-Asp-Pro-Val-Leu) co-treated with Losartan] results in decreased regulation of blood pressure, in Arteries (PMID 10796056)
- cyclo(Trp-Asp-Pro-Val-Leu) results in decreased regulation of blood pressure, in Cardiovascular System (PMID 7828305)
- cyclo(Trp-Asp-Pro-Val-Leu) inhibits the reaction [Cisplatin results in decreased superoxide dismutase activity], in Kidney (PMID 24632086)
- cyclo(Trp-Asp-Pro-Val-Leu) inhibits the reaction [EDN1 protein results in increased vasoconstriction], in Pulmonary Artery (PMID 34478853)
- cyclo(Trp-Asp-Pro-Val-Leu) inhibits the reaction [EDN1 results in increased vasoconstriction], in Kidney Medulla (PMID 7769113)
- cyclo(Trp-Asp-Pro-Val-Leu) inhibits the reaction [Oxygen deficiency promotes the reaction [EDN1 protein results in increased vasoconstriction]], in Pulmonary Artery (PMID 34478853)
- cyclo(Trp-Asp-Pro-Val-Leu) results in decreased vasoconstriction, in Ileum, Blood Vessels (PMID 17414428)
- cyclo(Trp-Asp-Pro-Val-Leu) inhibits the reaction [5,7-dihydroxy-6-methoxy-2-phenylchromen-4-one inhibits the reaction [Lipopolysaccharides results in increased vasodilation]], in Mesenteric Arteries (PMID 26694894)
